A drug

[Properties]
* Component: Berberine chloride, Geranium herb extract

[Efficacy]
* Antidiarrheal

The drug described above: Berberine chloride and geranium herb extract
KEGG drug D04362
Also called: Phelloberin A (TN)

[Classification]
* Therapeutic category of drugs in Japan > 2  Agents affecting individual organs > 23  Digestive organ agents > 231  Antidiarrheals, intestinal regulators > 2319  others

[Comment]
* Therapeutic category: 2319
* Product: D04362<JP>

[Cross-references]
* PubChem: 17398073
